Organism: Bacillus subtilis 168
Source: DBTBS 4.1

Genes
Genes Synonyms Direction Genome position Function COG ID
phoP
- 2977800..2978522 COG0745TK
phoR
- 2976068..2977807 COG5002T

Operon evidence: Northern blotting (2.7 kb transcript)
Reference: Seki T, et al. (1988), Pragai Z, et al. (2004)

Promoters

Binding factor Regulation Location Absolute position Binding seq.(cis-element) Experimental evidence
CcpA Negative +5:+34 2978664..2978693 TTTACTATAAATGAAAGCGCTATCATAAAC Puri-Taneja A, et al. (2005): DB RG SDM GS FT
PhoP Positive ND 2978727..2978755 TGTCATGAAAGTATTATCCTAATAAAAAG Paul S, et al. (2004): FT RG
PhoP Positive ND 2978619..2978672 ATCATAAACGTCTTTATTTCTTTTAAAAATGATGTAAAAGGCGAATTGTCGGAA Pragai Z, et al. (2004): FT GS
Paul S, et al. (2004): FT RG
PhoP Positive ND 2978561..2978600 ATAAAATCATGAAACATGTTAAGATGACATAAAATAGAGA Pragai Z, et al. (2004): FT GS
PhoP Positive ND 2978455..2978483 ATTGTTACTCTTTTACAGTACAATTTGGA Paul S, et al. (2004): FT RG
ResD Positive ND ND ND Sun G, et al. (1996): DB
SigA Promoter -40:+4 2978588..2978631 CGAATTGTCGGAATGTCCTGCTTTCGCTAAAATAAAATCATGAA Pragai Z, et al. (2004): NB PE
Paul S, et al. (2004): PE, in-vitro reconstitution
SigA Promoter -39:+6 2978566..2978610 TTTCGCTAAAATAAAATCATGAAACATGTTAAGATGACATAAAAT Pragai Z, et al. (2004): NB PE
Paul S, et al. (2004): PE, in-vitro reconstitution
unknown Promoter -47:+5 2978612..2978663 GTCTTTATTTCTTTTAAAAATGATGTAAAAGGCGAATTGTCGGAATGTCCTG Paul S, et al. (2004): PE
SigA Promoter -46:+10 2978688..2978743 ATTATCCTAATAAAAAGAGAGAAAGGCTTGCTTAATACAGCCTTTCTCTTTTTACT Puri-Taneja A, et al. (2005): PE, in-vitro reconstitution
SigB Promoter -38:+8 2978538..2978583 GTTAAGATGACATAAAATAGAGAAATAGGATGTCGGGGAATTATAA Paul S, et al. (2004): PE, In-vitro reconstitution, DB (unclear result)
SigE Promoter -43:+7 2978554..2978603 AAAATAAAATCATGAAACATGTTAAGATGACATAAAATAGAGAAATAGGA Paul S, et al. (2004): PE, In-vitro reconstitution, DB
ScoC Negative -237:-193 2978716..2978759 AAAATGTCATGAAAGTATTATCCTAATAAAAAGAGAGAAAGGCT Kaushal B, et al. (2010): PE,FT
ScoC Negative -87:-66 2978588..2978609 TTCGCTAAAATAAAATCATGAA Kaushal B, et al. (2010): PE,FT
ScoC Negative -56:-6 2978528..2978578 GATGACATAAAATAGAGAAATAGGATGTCGGGGAATTATAATACTGGAGGC Kaushal B, et al. (2010): PE,FT

Terminator

Terminator sequence Absolute position Position from stop codon Free energy [kcal/mol] Downstream of
TTGACGGCGGGAACCTATTTGTGTTCCCGTCCTTTTTTGTGTCTTCT
     >>>>>>>>>        <<<<<<<<<
2975949..2975974
94..119
-16.3
phoR

Regulated operon: phoPR
